Reaction: 4-methylpentanoyl-CoA:(R)-2-hydroxy-4-methylpentanoate CoA-transferase
KEGG reaction R11462

[Equation]
Isocaproyl-CoA + (R)-2-Hydroxyisocaproate <=> Isocaproate + (R)-2-Hydroxyisocaproyl-CoA

[Compounds]
- (R)-2-Hydroxyisocaproate (C03264, C6H12O3)
- (R)-2-Hydroxyisocaproyl-CoA (C21089, C27H46N7O18P3S)
- Isocaproate (C21399, C6H12O2)
- Isocaproyl-CoA (C21400, C27H46N7O17P3S)

[Substrate-product pairs]
- Isocaproate / Isocaproyl-CoA (RC00014)
- (R)-2-Hydroxyisocaproate / (R)-2-Hydroxyisocaproyl-CoA (RC00137)

[Enzymes]
- (R)-2-hydroxy-4-methylpentanoate CoA-transferase (EC 2.8.3.24)

[Orthologs]
- (R)-2-hydroxy-4-methylpentanoate CoA-transferase (hadA, K20882)

[Cross-references]
- RHEA: 49443
